TUBA3E (tubulin, alpha 3e)
Signalling relations curated in SPIKE. Organism: Homo sapiens.

Member of: Tubulin alpha (family)